Caption: Predicted pathway of N-acetylglucosamine metabolism in representatives of the genus Natrarchaeobius: CE4/CE14, carbohydrate esterase from CE4/CE14 family; GDH, glucose dehydrogenase; DGA, putative D-glucosaminate-6-phosphate ammonia lyase; GclNAc, N-acetylglucosamine; GlcN, D-glucosamine; KDPG, 2-keto-3-deoxy-6-P-gluconate. The asterisks indicate that target enzymes are not characterized; however, there may be homologs having broad substrate specificity that perform these reactions
Paper: Natrarchaeobiusversutus sp. nov. and Natrarchaeobius oligotrophus sp. nov., chitinotrophic natronoarchaea from hypersaline soda lakes, and functional genome analysis of the Natrarchaeobius species. Adolf S. Tulenkov, et al. Front Microbiol. 2025;16(NA). PMC12343721, F6
Pathway figure: Natrarchaeobiusversutus sp. nov. and Natrarchaeobius oligotrophus sp. nov., chitinotrophic natronoarchaea from hypersaline soda lakes, and functional genome analysis of the Natrarchaeobius species
